Protein: PLCG1 (phospholipase C gamma 1)
Species: Bos taurus
Database: PhosphoSitePlus regulatory sites
Protein type: Carbohydrate Metabolism - inositol phosphate; EC 3.1.4.11; Motility/polarity/chemotaxis; Phospholipase
UniProt: P08487

Modified sites with a known effect (3):
- Y509 phosphorylation: NHEWYPHyFVLTSSK | function: enzymatic activity, induced | process: cell motility, altered; cytoskeletal reorganization; cell growth, altered | protein binding: PLCG1 (induced) | note: PLCG1 with a nonfunctional domain is constitutively active. ELISA assay showed SH2N and SH2C bound to Y132 phospho-peptide. Binding was mediated by SH2N domain. sPH blocks binding of SH2 domain to target proteins. Y509F /506F did not affect binding to pY132 LAT, but Y509A/F510A did show sigification binding. Y509A/F510A mutation showed increased NF-AT transcription, as compared to wild-type. | PMID 17116690
- Y775 phosphorylation: EPDYGALyEGRNPGF | function: enzymatic activity, induced | process: transcription, altered | note: Mutation of Y775 or Y783 reduced PLCG1-mediated calcium mobilization and transcriptional activation | PMID 15879121
- Y783 phosphorylation: EGRNPGFyVEANPMP | function: enzymatic activity, induced | process: transcription, altered | note: Mutation of Y775 or Y783 reduced PLCG1-mediated calcium mobilization and transcriptional activation | PMID 15879121
